phospholipid biosynthesis I---delete (PW000843)

Organism: Escherichia coli K-12 MG1655
Source: ECMDB

Metabolites
1-Methylhistidine